Organism: Staphylococcus aureus
Source: iPTMnet
Note: the organism is that of the substrates

Substrates (phosphorylation sites) (1):
- walR: T101 (UniProt); PMID 27989665

Enzyme: PknB
